LIMA1
Type: protein
Organism: Homo sapiens
Identifier: Q9UHB6
Protein name: LIM domain and actin-binding protein 1

Curated causal relations that act on it:
- ERK1/2 (protein family: MAPK3, MAPK1) destabilizes LIMA1 by phosphorylation at Ser362 (PVHPKPLsPDSRASS), Ser604 (FQSTSVKsPKTVSPP).
  Evidence (PMID 23188829; Homo sapiens, prostate cancer cell line): Mechanistic study revealed that EGF could activate the phosphorylation, ubiquitination, and degradation of EPLIN through an extracellular signal-regulated kinase 1/2 (ERK1/2)-dependent signaling cascade. Pharmacological inhibition of the ERK1/2 pathway effectively antagonized EGF-induced EPLIN degradation. Two serine residues, i.e. serine 362 and serine 604, were identified as putative ERK1/2 phosphorylation sites in human EPLIN, whose point mutation rendered resistance to EGF-induced protein turnover.
- MAPK1 (Mitogen-activated protein kinase 1) destabilizes LIMA1 by phosphorylation at Ser604 (FQSTSVKsPKTVSPP), Ser362 (PVHPKPLsPDSRASS).
  Evidence (PMID 23188829; Homo sapiens): Mechanistic study revealed that EGF could activate the phosphorylation, ubiquitination, and degradation of EPLIN through an extracellular signal-regulated kinase 1/2 (ERK1/2)-dependent signaling cascade. Pharmacological inhibition of the ERK1/2 pathway effectively antagonized EGF-induced EPLIN degradation. Two serine residues, i.e. serine 362 and serine 604, were identified as putative ERK1/2 phosphorylation sites in human EPLIN, whose point mutation rendered resistance to EGF-induced protein turnover.